Organism: Homo sapiens

Complexes listed under this subunit:
1. [this subunit], NTS [PDB; PDB:2lyw]

Subunit: NTSR1